# 1'-Hydroxytorulene <=> Deinoxanthin
KEGG reaction R07862

Equation
1'-Hydroxytorulene <=> Deinoxanthin

Compounds
* 1'-Hydroxytorulene (C15860, C40H56O)
* Deinoxanthin (C16347, C40H54O3)

Substrate-product pairs
* 1'-Hydroxytorulene / Deinoxanthin (RC02081)
